Proposed unified biosynthetic pathway with branch-point to generate paraherquamides or asperparalines
Fungal Origins of the Bicyclo[2.2.2]diazaoctane Ring System of Prenylated Indole Alkaloids. Jennifer M. Finefield, et al. J Nat Prod. ;75(4):812-833. PMC3485739, S14
